Ortholog: membrane protein involved in D-alanine export
KEGG ortholog K03739
Symbol: dltB

## Reactions catalysed
  ATP + D-Alanine + G13185 <=> AMP + Diphosphate + G13186 (R12812)
  ATP + D-Alanine + alpha-Glycosylated WTA <=> AMP + Diphosphate + G13180 (R12863)
  ATP + D-Alanine + beta-Glycosylated WTA <=> AMP + Diphosphate + G13171 (R12867)
  ATP + D-Alanine + alpha-O-GlcNAcylated WTA <=> AMP + Diphosphate + G13175 (R12871)
  ATP + D-Alanine + beta-O-GlcNAcylated WTA <=> AMP + Diphosphate + G13177 (R12873)
  ATP + D-Alanine + G13178 <=> AMP + Diphosphate + G13179 (R12875)
  ATP + D-Alanine + G13192 <=> AMP + Diphosphate + G13193 (R12904)

## Pathways
  Teichoic acid biosynthesis (map00552)
  Cationic antimicrobial peptide (CAMP) resistance (map01503)
  Two-component system (map02020)
  Staphylococcus aureus infection (map05150)

## Modules
  Cationic antimicrobial peptide (CAMP) resistance, dltABCD operon (M00725)

## Functional classification
  KEGG Orthology (KO) > Brite Hierarchies > Protein families: signaling and cellular processes > Antimicrobial resistance genes
  Antimicrobial resistance genes > Gene sets > CAMP resistance modules > Cationic antimicrobial peptide (CAMP) resistance, dltABCD operon

## Genes in model organisms
  Bacillus subtilis subsp. subtilis 168: dltB

## Cross-references
  RN: R12812 R12863 R12867 R12871 R12873 R12875 R12904
  COG: COG1696

## References
  Li M et al. Gram-positive three-component antimicrobial peptide-sensing system. Proc Natl Acad Sci U S A 104:9469-74 (2007) doi:10.1073/pnas.0702159104
  Peschel A et al. Inactivation of the dlt operon in Staphylococcus aureus confers sensitivity to defensins, protegrins, and other antimicrobial peptides. J Biol Chem 274:8405-10 (1999) doi:10.1074/jbc.274.13.8405
